Feist2007_EcMetabol_flux2 (BioModels MODEL3023641273): Threonine and Lysine Metabolism
Organism: Escherichia coli
18 reactions and 19 genes.

1. aspartate kinase (ASPK), EC 2.7.2.4
   L Aspartate + ATP ⇌ 4 Phospho L aspartate + ADP  (cytosol)
   Genes: thrA [b0002] or metL [b3940] or lysC [b4024]

2. aspartate semialdehyde dehydrogenase (ASAD), EC 1.2.1.11
   L Aspartate 4 semialdehyde + NADP+ + Phosphate ⇌ 4 Phospho L aspartate + H + Nicotinamide adenine dinucleotide phosphate reduced  (cytosol)
   Genes: asd [b3433]

3. L allo threonine dehydrogenase (ATHRDHr), EC 1.1.1.381
   L Allo threonine + NADP+ ⇌ L 2 Amino 3 oxobutanoate + H + Nicotinamide adenine dinucleotide phosphate reduced  (cytosol)
   Genes: ydfG [b1539]

4. L 2 amino 3 oxobutanoate decarboxylation spontaneous (AOBUTDs), EC 1.1.1.381
   L 2 Amino 3 oxobutanoate + H → Aminoacetone + CO2  (cytosol)
   Genes: none (spontaneous)

5. homoserine dehydrogenase NADPH (HSDy), EC 1.1.1.3
   L Homoserine + NADP+ ⇌ L Aspartate 4 semialdehyde + H + Nicotinamide adenine dinucleotide phosphate reduced  (cytosol)
   Genes: metL [b3940] or thrA [b0002]

6. dihydrodipicolinate synthase (DHDPS), EC 4.2.1.52
   L Aspartate 4 semialdehyde + Pyruvate → 2 3 Dihydrodipicolinate + H + 2 H2O  (cytosol)
   Genes: dapA [b2478]

7. dihydrodipicolinate reductase NADPH (DHDPRy), EC 1.3.1.26
   2 3 Dihydrodipicolinate + H + Nicotinamide adenine dinucleotide phosphate reduced → NADP+ + 2 3 4 5 Tetrahydrodipicolinate  (cytosol)
   Genes: dapB [b0031]

8. tetrahydrodipicolinate succinylase (THDPS), EC 2.3.1.117
   H2O + Succinyl CoA + 2 3 4 5 Tetrahydrodipicolinate → CoA + N Succinyl 2 L amino 6 oxoheptanedioate  (cytosol)
   Genes: dapD [b0166]

9. succinyldiaminopimelate transaminase (SDPTA), EC 2.6.1.17
   2 Oxoglutarate + N Succinyl LL 2 6 diaminoheptanedioate ⇌ L Glutamate + N Succinyl 2 L amino 6 oxoheptanedioate  (cytosol)
   Genes: argD [b3359]

10. homoserine kinase (HSK), EC 2.7.1.39
   ATP + L Homoserine → ADP + H + O Phospho L homoserine  (cytosol)
   Genes: thrB [b0003]

11. threonine synthase (THRS), EC 4.2.3.1
   H2O + O Phospho L homoserine → Phosphate + L Threonine  (cytosol)
   Genes: thrC [b0004]

12. Threonine aldolase (THRAi), EC 4.1.2.5
   L Threonine → Acetaldehyde + Glycine  (cytosol)
   Genes: glyA [b2551] or ltaE [b0870]

13. phospho L threonine phosphatase periplasmic (PTHRpp), EC 3.1.3
   H2O + L Threonine O 3 phosphate → Phosphate + L Threonine  (periplasm)
   Genes: aphA [b4055]

14. succinyl diaminopimelate desuccinylase (SDPDS), EC 3.5.1.18
   H2O + N Succinyl LL 2 6 diaminoheptanedioate → LL 2 6 Diaminoheptanedioate + Succinate  (cytosol)
   Genes: dapE [b2472]

15. diaminopimelate epimerase (DAPE), EC 5.1.1.7
   LL 2 6 Diaminoheptanedioate ⇌ meso 2 6 Diaminoheptanedioate  (cytosol)
   Genes: dapF [b3809]

16. diaminopimelate decarboxylase (DAPDC), EC 4.1.1.20
   meso 2 6 Diaminoheptanedioate + H → CO2 + L Lysine  (cytosol)
   Genes: lysA [b2838]

17. lysine decarboxylase (LYSDC), EC 4.1.1.18
   H + L Lysine → 1 5 Diaminopentane + CO2  (cytosol)
   Genes: ldcC [b0186] or cadA [b4131]

18. L allo Threonine Aldolase (THRA2i), EC 4.1.2.5
   L Allo threonine → Acetaldehyde + Glycine  (cytosol)
   Genes: glyA [b2551] or ltaE [b0870]